SPOPL
Organism: Homo sapiens
Identifier: Q6IQ16
Protein name: Speckle-type POZ protein-like

Regulation collected from pathway and interaction resources:
1. FOXP3 (Forkhead box protein P3) regulates transcription of SPOPL [HTRIdb; PMID 20554955]
2. Binding partners, no direction known: KPNA5 [HINT, IntAct; PMID 33961781, 25416956, 31515488]

Intercellular roles and location: intracellular
NetPath pathways: Thymic stromal lymphopoietin (TSLP)